ABRAXAS2: pathway-derived functional interactions
Reactome functional interaction network. Organism: Homo sapiens.

- ABRAXAS2 is functionally linked, without direction, to [same complex] BABAM1, BABAM2, BRCC3, NLRP3.